Pathway figure: PI3K/Akt signalling pathway
Paper: PMC4268999
Text mining of the figure suggests these Homo sapiens genes: TSC2, PDK1, MTOR, PTEN, MDM2, BAD, BCL2
